microRNA: hsa-miR-302e
Species: Homo sapiens
Database: DIANA-TarBase

Experimentally supported targets (63):
- ELAVL1 (ELAV like RNA binding protein 1)
- IER5 (immediate early response 5)
- RAB12 (RAB12, member RAS oncogene family)
- KIF13A (kinesin family member 13A)
- HMGA2 (high mobility group AT-hook 2)
- STK4 (serine/threonine kinase 4)
- MMD (monocyte to macrophage differentiation associated)
- CALM2 (calmodulin 2)
- CNOT6 (CCR4-NOT transcription complex subunit 6)
- LCOR (ligand dependent nuclear receptor corepressor)
- DEDD (death effector domain containing)
- CLASP1 (cytoplasmic linker associated protein 1)
- TMEM68 (transmembrane protein 68)
- HIVEP1 (HIVEP zinc finger 1)
- SEC23A (SEC23 homolog A, COPII component)
- NDUFA7 (NADH:ubiquinone oxidoreductase subunit A7)
- CMPK1 (cytidine/uridine monophosphate kinase 1)
- BBS10 (Bardet-Biedl syndrome 10)
- ADAM9 (ADAM metallopeptidase domain 9)
- DST (dystonin)
- ZFTA (zinc finger translocation associated)
- PDIK1L (PDLIM1 interacting kinase 1 like)
- CDKN1A (cyclin dependent kinase inhibitor 1A)
- IPO7 (importin 7)
- RIF1 (replication timing regulatory factor 1)
- SH3BP4 (SH3 domain binding protein 4)
- RNF10 (ring finger protein 10)
- INTS14 (integrator complex subunit 14)
- SAE1 (SUMO1 activating enzyme subunit 1)
- RAB5IF (RAB5 interacting factor)
- RFK (riboflavin kinase)
- KIF5B (kinesin family member 5B)
- BLCAP (BLCAP apoptosis inducing factor)
- OSBPL8 (oxysterol binding protein like 8)
- PPP2R2A (protein phosphatase 2 regulatory subunit Balpha)
- BBX (BBX high mobility group box domain containing)
- SACS (sacsin molecular chaperone)
- MAPK1 (mitogen-activated protein kinase 1)
- ZMAT3 (zinc finger matrin-type 3)
- PTP4A1 (protein tyrosine phosphatase 4A1)
- QSER1 (glutamine and serine rich 1)
- TGIF1 (TGFB induced factor homeobox 1)
- WDR1 (WD repeat domain 1)
- FAM169A (family with sequence similarity 169 member A)
- SCAF8 (SR-related CTD associated factor 8)
- UHMK1 (U2AF homology motif kinase 1)
- RAB11FIP1 (RAB11 family interacting protein 1)
- POGK (pogo transposable element derived with KRAB domain)
- AQR (aquarius intron-binding spliceosomal factor)
- ZNRF3 (zinc and ring finger 3)
- MRPL42 (mitochondrial ribosomal protein L42)
- SNX5 (sorting nexin 5)
- PTAR1 (protein prenyltransferase alpha subunit repeat containing 1)
- CAP1 (cyclase associated actin cytoskeleton regulatory protein 1)
- SRRM2 (serine/arginine repetitive matrix 2)
- MYCN (MYCN proto-oncogene, bHLH transcription factor)
- TWF1 (twinfilin actin binding protein 1)
- LDLR (low density lipoprotein receptor)
- FAM50B (family with sequence similarity 50 member B)
- SIRT1 (sirtuin 1)
- C2CD2 (C2 calcium dependent domain containing 2)
- CSNK1A1 (casein kinase 1 alpha 1)
- E2F3 (E2F transcription factor 3)
